wwc1 (ZFIN:ZDB-GENE-091118-8)
Organism: Danio rerio
Type: Gene Ontology causal activity model

Annotated activities:
- wwc1 acts causally upstream of or within otic vesicle development [PMID 25533962]
- wwc1 acts causally upstream of or within otolith formation [PMID 25533962]